PA0739 regulon
Pseudomonas aeruginosa PAO1, Abasy Atlas

Regulator gene: transcriptional regulator

Activated targets (2):
- sdsA1 (PA0740), SDS hydrolase SdsA1: strong evidence
- PA0739, transcriptional regulator: strong evidence
